Saccharomyces cerevisiae S288C: enzymatic reactions outside pathways, EC 1.3

Source: YeastCyc

Reactions:
- a uracil20b in tRNA + NAD(P)H + H+ => a 5,6-dihydrouracil20b in tRNA + NAD(P)+ (EC 1.3.1.90; RXN-12476)
   enzyme: tRNA-dihydrouridine20b synthase, encoded by DUS4 (YLR405W); evidence: experimental, PMID 14970222
- a uracil20a in tRNA + NAD(P)H + H+ => a 5,6-dihydrouracil20a in tRNA + NAD(P)+ (EC 1.3.1.90; RXN-12475)
   enzyme: tRNA-dihydrouridine20a synthase, encoded by DUS4 (YLR405W); evidence: experimental, PMID 14970222
- a uracil47 in tRNA + NAD(P)H + H+ => a 5,6-dihydrouracil47 in tRNA + NAD(P)+ (EC 1.3.1.89; RXN-12457)
   enzyme: tRNA-dihydrouridine47 synthase, encoded by DUS3 (YLR401C); evidence: experimental, PMID 14970222
- a uracil20 in tRNA + NAD(P)H + H+ => a 5,6-dihydrouracil20 in tRNA + NAD(P)+ (EC 1.3.1.91; RXN-12456)
   enzyme: tRNA-dihydrouridine20 synthase, encoded by SMM1 (YNR015W); cofactors: FAD; evidence: experimental, PMID 12003496, 14970222
- a uracil17 in tRNA + NAD(P)H + H+ => a 5,6-dihydrouracil17 in tRNA + NAD(P)+ (EC 1.3.1.88; RXN-12455)
   enzyme: tRNA-dihydrouridine17 synthase, encoded by DUS1 (YML080W); cofactors: FAD; evidence: experimental, PMID 12003496
- a uracil16 in tRNA + NAD(P)H + H+ => a 5,6-dihydrouracil16 in tRNA + NAD(P)+ (EC 1.3.1.88; RXN-12454)
   enzyme: tRNA-dihydrouridine16 synthase, encoded by DUS1 (YML080W); cofactors: FAD; evidence: experimental, PMID 14970222
- NADPH + a trans-2-enoyl-[acyl-carrier protein] + H+ => a 2,3,4-saturated fatty acyl-[acp] + NADP+ (EC 1.3.1.10, 1.3.1.104, 1.3.1.39; ENOYL-ACP-REDUCT-NADPH-RXN)
   enzyme: enoyl-[acyl-carrier-protein] reductase, encoded by ETR1 (YBR026C); evidence: experimental, PMID 11509667
- phytenoyl-CoA + NADPH + H+ <=> phytanoyl-CoA + NADP+ (EC 1.3.1.38; RXN66-482)
   enzyme: 2-enoyl thioester reductase, encoded by ETR1 (YBR026C)
- 4,4-dimethyl-5α-cholesta-8-en-3-β-ol + NADP+ <=> H+ + 4,4-dimethyl-5-α-cholesta-8,14-dien-3-β-ol + NADPH (EC 1.3.1.70; RXN66-14)
   enzyme: delta(14)-sterol reductase, encoded by ERG24 (YNL280C)
- NADH + fumarate + H+ => NAD+ + succinate (EC 1.3.1.6; FUMARATE-REDUCTASE-NADH-RXN)
   enzyme: fumarate reductase (NADH), encoded by OSM1 (YJR051W); cofactors: FAD; evidence: experimental, PMID 17345583, 9587404
   enzyme: fumarate reductase (NADH), encoded by FRD1 (YEL047C); cofactors: FAD; evidence: experimental, PMID 17345583
- trans-Δ2, cis-Δ4-decadienoyl-CoA + NADPH + H+ => (2E)-dec-2-enoyl-CoA + NADP+ (EC 1.3.1.34; DIENOYLCOAREDUCT-RXN)
   enzyme: 2,4-dienoyl-CoA reductase, encoded by SPS19 (YNL202W)
- a (2E,4Z)-2,4-dienoyl-CoA + NADPH + H+ => a (3E)-3-enoyl-CoA + NADP+ (EC 1.3.1.124; RXN-7835)
   enzyme: 2,4-dienoyl-CoA reductase, encoded by SPS19 (YNL202W)
- a very-long-chain 2,3,4-saturated fatty acyl CoA + NADP+ <=> a very-long-chain (2E)-2-enoyl-CoA + NADPH + H+ (EC 1.3.1.93; RXN-7711)
   enzyme: very-long-chain enoyl-CoA reductase, encoded by TSC13 (YDL015C); evidence: experimental, PMID 11113186, 17719544
- 4α-methyl-5α-ergosta-8,14,24(28)-trien-3β-ol + NADPH + H+ => 4α-methyl-5α-ergosta-8,24-dien-3β-ol + NADP+ (EC 1.3.1.70; RXN-4144)
   enzyme: delta(14)-sterol reductase, encoded by ERG24 (YNL280C)
- 4α-methyl ergosta-8,14,25(27)-trienol + NADPH + H+ => 4α-methyl ergosta-8,25(27)-dienol + NADP+ (EC 1.3.1.70; RXN-20446)
   enzyme: delta(14)-sterol reductase, encoded by ERG24 (YNL280C)
- 4α-methyl-cholesta-8,14-dienol + NADPH + H+ => 4α-methyl-cholesta-8-enol + NADP+ (EC 1.3.1.70; RXN-20439)
   enzyme: delta(14)-sterol reductase, encoded by ERG24 (YNL280C)
- an electron-transfer quinone + (S)-dihydroorotate [in] => an electron-transfer quinol + orotate [in] (EC 1.3.5.2; DIHYDROOROTATE-DEHYDROGENASE-RXN; location: inner membrane (sensu Gram-negative Bacteria))
   enzyme: dihydroorotate dehydrogenase subunit, encoded by URA1 (YKL216W)
